6,7-dihydrobiopterin (Homo sapiens): relations recorded in HumanCyc
These relations were computed from reaction records, so a cited paper may support only one of the underlying steps.

6,7-dihydrobiopterin is used to produce 7,8-dihydrobiopterin.